Kinetic measurements of one enzymatic reaction
Homo sapiens: quinine 3-monooxygenase (EC 1.14.14.55), CYP3A4 (P08684). Source: Cytochrome P450 3A4-catalyzed testosterone 6{beta}-hydroxylation stereochemistry, kinetic deuterium isotope effects, and rate-limiting steps (PMID 15772082).
  - forward direction; recombinant; pH 7.4, 37 °C; kcat 0.2333 ± 0.01667 s^-1, Km(Testosterone) 4.1e-05 ± 4e-06 M, kcat/Km(Testosterone) 1667 ± 1667 M^-1 s^-1, kcat 0.03333 ± 0.001667 s^-1, concentration(Testosterone) 4e-06 to 0.0002 M, kcat 0.2 ± 0.01667 s^-1, concentration(Testosterone) 4e-06 to 0.0002 M, Km(Testosterone) 4.4e-05 ± 4e-06 M, kcat/Km(Testosterone) 5000 ± 1667 M^-1 s^-1, concentration(unknown compound) 8e-09 M, concentration(Testosterone) 4e-06 to 0.0002 M, Km(Testosterone) 3.2e-05 ± 3e-06 M, kcat/Km(Testosterone) 6667 ± 1667 M^-1 s^-1

Reaction: H+ + NADPH + O2 + Testosterone <-> H2O + NADP+ + 2beta-Hydroxytestosterone (SABIO-RK)
MetaNetX Reaction: MNXR131849